CO (cpd00204) in ModelSEED biochemistry

formula CHO, charge 1, mass 29.0; SMILES C#[O+]; InChIKey XPRMKTHGXOVKEH-UHFFFAOYSA-N

Synonyms: C#O; CARBON MONOXIDE; Carbon monoxide; [CO]; carbon monooxide; carbon monoxide; carbon(II) oxide

KEGG C00237; MetaCyc CARBON-MONOXIDE; ChEBI 17245; BiGG co

Formed in:
- O2 + Quercetin => CO + 2-Protocatechoylphloroglucinolcarboxylate (rxn01555, EC 1.13.11.24)
- H+ + Octadecanal <=> CO + Heptadecane (rxn02647, EC 4.1.99.5)
- O2 + Quinoline-3,4-diol => H+ + CO + Formylanthranilate (rxn03364, EC 1.13.11.47)
- O2 + 2-Methylquinoline-3,4-diol => H+ + CO + N-Acetylanthranilate (rxn03495, EC 1.13.11.48)
- O2 + 3-Hydroxy-1H-quinolin-4-one <=> CO + Formylanthranilate (rxn03985)
- O2 + 3-Hydroxy-2-methyl-1H-quinolin-4-one <=> CO + N-Acetylanthranilate (rxn03986)
- 3 H+ + Tetracenomycin F2 <=> CO + Tetracenomycin M (rxn04537)
- O2 + 1,2-dihydroxy-3-keto-5-methylthiopentene => Formate + H+ + CO + 3-Methylthiopropionate (rxn05091, EC 1.13.11.53)
- 3 O2 + Heme + 3 AH2 <=> 3 H2O + CO + Biliverdin + Fe+2 + 3 A (rxn05808, EC 1.14.99.3)
- 3 O2 + FADH2 + Hemoglobin <=> 3 H2O + FAD + CO + Biliverdin + Fe+3 + Globin (rxn06455, EC 1.14.99.3)
- CO [inside] <=> CO [outside] (rxn10480)
- O2 + 1,2-dihydroxy-3-keto-5-methylthiopentene <=> Formate + CO + 3-Methylthiopropionate + HCOO- (rxn11024)
- Acetyl-CoA + 2 H+ + Corrinoid <=> CoA + CO + Methylcorrinoid (rxn12080, EC 2.3.1.169)
- Acetyl-CoA + H+ + H4MPT <=> CoA + CO + 5-Methyl-H4MPT (rxn15962, EC 1.2.7.4, 1.2.99.2)
- TCE epoxide => CO (rxn16004)
- CO2 + 3 H+ + 2 e- <=> H2O + CO (rxn16153, EC 1.2.7.4, 1.2.99.2)
- Long-chain aldehyde <=> CO + RH (rxn16308, EC 4.1.99.5)
- Acetyl-CoA + Corrinoid-Fe-S-proteins <=> CoA + CO + Methylated-corrinoid-Fe-S-Proteins (rxn19033, EC 2.3.1.169)
- 3 O2 + Heme + 2 H+ + 3 Donor-H2 <=> 3 H2O + CO + Biliverdin + Fe+2 + 3 Acceptor (rxn19885, EC 1.14.99.3)
- S-Adenosyl-L-methionine + AIR => Formate + L-Methionine + 2 H+ + CO + 4-Amino-5-phosphomethyl-2-methylpyrimidine + 5'-Deoxyadenosine (rxn20643, EC 4.1.99.17)
- Very-Long-Chain-Aldehydes <=> CO + Alkanes (rxn20889, EC 4.1.99.5)
- Long-Chain-Aldehydes <=> CO + Alkanes (rxn23538, EC 4.1.99.-)
- H2O + dichlorocarbene <=> H+ + 2 Cl- + CO (rxn24902)
- H+ + dotriacontanal <=> CO + Hentriacontane (rxn28931)
- H+ + hexacosanal <=> CO + n-pentacosane (rxn28932)
- H+ + octacosanal <=> CO + heptacosane (rxn28933)
- H+ + tetracosanal <=> CO + Tricosane (rxn28934)
- H+ + tetratriacontanal <=> CO + Tritriacontane (rxn28935)
- H+ + triacontanal <=> CO + Nonacosane (rxn28936)
- dichlorocarbene <=> 2 Cl- + CO (rxn30962)
- 6 H+ + 5 PRPP + 3 Quinolinate => 6 PPi + 13 CO + 3 Nicotinate ribonucleotide (rxn31437)
- 5-Amino-4-imidazole carboxylate <=> CO + Aminoimidazole (rxn31449)
- 3 O2 + 2 1,2-dihydroxy-3-keto-5-methylthiopentene => 4 Formate + 2 H+ + 3 CO + 2 3-Methylthiopropionate (rxn31519)
- 3 NADPH + 3 O2 + Heme + 6 H+ => 3 H2O + 3 NADP + CO + Biliverdin + Fe+2 (rxn35399)
- H+ + tetradecanal <=> CO + Tridecane (rxn37844)
- H+ + docosanal <=> CO + heneicosane (rxn37846)
- H+ + eicosanal <=> CO + n-nonadecane (rxn37847)
- H+ + Octadecanal + Reduced-ferredoxins <=> CO + Heptadecane + Oxidized-ferredoxins (rxn38242, EC 4.1.99.5)
- Acetyl-CoA + H+ + tetrahydrosarcinapterin <=> CoA + CO + 5-Methyl-H4SPT (rxn40084)
- 4 O2 + Heme + 4 AH2 <=> 4 H2O + CO + Fe+2 + 4 A + 5-Oxo-delta-bilirubin (rxn40261, EC 1.14.99.48)
- 4 O2 + Heme + 4 AH2 <=> 4 H2O + CO + Fe+2 + 4 A + 15-Oxo-beta-bilirubin (rxn40290)
- Very-Long-Chain-Aldehydes <=> CO + Very-Long-Chain-Alkanes (rxn42784)
- 3 O2 + Heme + 9 H+ + 6 Reduced-ferredoxins <=> 3 H2O + CO + Biliverdin + Fe+2 + 6 Oxidized-ferredoxins (rxn42901, EC 1.14.15.20)
- 3 O2 + Heme + 2 H+ + 3 Donor-H2 <=> 3 H2O + CO + Fe+2 + 3 Acceptor + 3,7-bis(2-carboxyethyl)-2,8,12,17-tetramethyl-13,18-divinylbilin-1,19(21H,24H)-dione (rxn43374, EC 1.14.99.58)
- 3 O2 + Heme + 2 H+ + 3 Donor-H2 <=> 3 H2O + CO + Fe+2 + 3 Acceptor + 3,7-bis(2-carboxyethyl)-2,8,13,18-tetramethyl-12,17-divinylbilin-1,19(21H,24H)-dione (rxn45227)
- NADPH + O2 + 2 H+ + Tetracycline => 2 H2O + NADP + 2 CO + 3-[(2Z,4Z)-5-carbamoyl-3-(dimethylamino)-4-hydroxypenta-2,4-dien-1-yl]-1,8-dihydroxy-4-methylnaphthalene-2-carboxylate (rxn45297)
- 2 O2 + H2O2 + Heme + 2 H+ + Acceptor <=> 2 CO + Fe+3 + Donor-H2 + tripyrrole + hematinate (rxn45431)
- O2 + 2 H+ + alpha-hydroxyheme => H2O + CO + verdoheme (rxn46003)
- Acetyl-CoA + 2 H+ + MTAC <=> CoA + CO + Methylated-corrinoid-Fe-S-Proteins (rxn46111, EC 2.3.1.169)
- 3 O2 + Heme + 3 Reduced flavin <=> 3 H2O + CO + Biliverdin + Fe+2 + 3 Flavin (rxn48433, EC 1.14.14.18)
- 3 O2 + Heme + 3 reduced [NADPH--hemoprotein reductase] <=> 3 H2O + H+ + CO + Biliverdin + Fe+2 + 3 oxidized [NADPH--hemoprotein reductase] (rxn49428)
- Acetyl-CoA + H+ + Co(I)-[corrinoid Fe-S protein] <=> CoA + CO + methyl-Co(III)-[corrinoid Fe-S protein] (rxn52041)
- 3 O2 + Heme + 8 H+ + 6 reduced [2Fe-2S]-[ferredoxin] <=> 3 H2O + CO + Biliverdin + Fe+2 + 6 oxidized [2Fe-2S]-[ferredoxin] (rxn52916)
- 3 O2 + Heme + 10 H+ + 3 Donor-H2 <=> 3 H2O + CO + Fe+2 + 3 Sulfur-Acceptors + 3,7-bis(2-carboxyethyl)-2,8,13,18-tetramethyl-12,17-divinylbilin-1,19(21H,24H)-dione (rxn53284)
- 3 O2 + Heme + 9 H+ + 3 Donor-H2 <=> 3 H2O + CO + Fe+2 + 3 Sulfur-Acceptors + 3,7-bis(2-carboxyethyl)-2,8,12,17-tetramethyl-13,18-divinylbilin-1,19(21H,24H)-dione (rxn53285)
- O2 + 2-Heptyl-3-hydroxy-quinolone => H+ + CO + N-octanoylanthranilate (rxn54857)
- NADPH + O2 + 3 H+ + Chlortetracycline => H2O + NADP + CO + (1S,10S,10aS)-3-(CONH2)-9-Cl-1-(Me2N)-3,3a,4,10-(HO)4-10-Me-2,5-dioxo-1H,10aH,11H,11aH-cyclopenta[b]anthracen-6-olate (rxn55058)
- NADPH + O2 + 3 H+ + a tetracycline <=> H2O + NADP + CO + a (1S,10aS)-3-(CONH2)-1-(Me2N)-3,3a,4,6-(HO)4-2,5-dioxo-1H,10aH,11H,11aH-cyclopenta[b]anthracene (rxn55081)
- CO2 [inside] + 2 H+ [inside] + 2 e- [outside] <=> H2O [inside] + CO [inside] (rxn59231)
- Long-Chain-Aldehydes <=> CO + Long-Chain-Alkanes (rxn60669)
Consumed in:
- H2O + O2 + CO => CO2 + H2O2 + H+ (rxn00207, EC 1.2.2.4)
- H2O + CO + A <=> CO2 + AH2 (rxn05803, EC 1.2.99.2)
- H2O + CO + 2 Ferricytochrome b-561 <=> CO2 + 2 H+ + 2 Ferrocytochrome b-561 (rxn06766, EC 1.2.2.4)
- H2O + CO + Oxidizedferredoxin <=> CO2 + 3 H+ + Reducedferredoxin (rxn07189, EC 1.2.7.4)
- H2O + CO + 2 ferredoxin (oxidized) 2[4Fe-4S] <=> CO2 + 3 H+ + 2 ferredoxin (reduced) 2[4Fe-4S] (rxn10477)
- 2 H2O + 2 CO + Oxidized adrenodoxin <=> 2 CO2 + 2 H+ + Reduced adrenodoxin (rxn10800)
- H2O + CO + 2 Cytochromes-B561-Ox <=> CO2 + 3 H+ + 2 Cytochromes-B561-Red (rxn17204, EC 1.2.2.4)
- H2O + CO + Oxidized-ferredoxins <=> CO2 + 3 H+ + Reduced-ferredoxins (rxn17208, EC 1.2.7.4)
- H2O + CO + Acceptor <=> CO2 + Donor-H2 (rxn19251, EC 1.2.99.2)
- H2O + CO => CO2 + H+ + H2 (rxn23238, EC 1.2.99.-)
- CoA + CO + Methylated-corrinoid-Fe-S-Proteins <=> Acetyl-CoA + Co-E-Clth (rxn27672)
- Pyruvate + CO => 2 H+ + enol-Oxaloacetate (rxn31390)
- 4MOP + CO => 2 H+ + 2-isopropyl-3-oxosuccinate (rxn31421)
- CO + DHI => Leucodopachrome (rxn31456)
- CO + DDM => DDA (rxn31472)
- H2O + FAD + CO <=> CO2 + H+ + FADH2 (rxn35273)
- CoA + CO + 5-Methyltetrahydrofolate => Acetyl-CoA + H+ + Tetrahydrofolate (rxn40099)
- H2O + CO + 2 Oxidized-ferredoxins <=> CO2 + 3 H+ + 2 Reduced-ferredoxins (rxn40505, EC 1.2.7.4)
- H2O + CO + ETR-Quinones <=> CO2 + H+ + ETR-Quinols (rxn47055, EC 1.2.5.3)
- H2O + CO + 2 oxidized [2Fe-2S]-[ferredoxin] <=> CO2 + 2 H+ + 2 reduced [2Fe-2S]-[ferredoxin] (rxn49385)
- H2O + CO + a_quinone <=> CO2 + H+ + a quinol (rxn52707)
- H2O [inside] + CO [inside] + MK-9 [outside] <=> CO2 [inside] + H+ [inside] + MKH2-9 [outside] (rxn58554)